MNXR168423: reaction in the MetaNetX namespace

Reaction: diphosphate (MNXM11) + (25S)-3beta-hydroxy-5-cholestenoyl-CoA (MNXM146940) + AMP (MNXM728294) = ATP (MNXM3) + (25S)-3beta-hydroxy-5-cholestenoate (MNXM725962) + CoA (MNXM727276)
Mass and charge balanced.
Compounds:
- diphosphate (MNXM11; chebi:33019), HO7P2, charge -3, SMILES [H]OP(=O)([O-])OP(=O)([O-])[O-]
- (25S)-3beta-hydroxy-5-cholestenoyl-CoA (MNXM146940; chebi:83783), C48H74N7O18P3S, charge -4, SMILES C[C@H](CCC[C@H](C)C(=O)SCCNC(=O)CCNC(=O)[C@H](O)C(C)(C)COP(=O)([O-])OP(=O)([O-])OC[C@H]1O[C@@H](N2C=NC3=C2N=CN=C3N)[C@H](O)[C@@H]1OP(=O)([O-])[O-])[C@H]1CC[C@H]2[C@@H]3CC=C4C[C@@H](O)CC[C@]4(C)[C@H]3CC[C@]12C
- AMP (MNXM728294; chebi:456215), C10H12N5O7P, charge -2, SMILES NC1=NC=NC2=C1N=CN2[C@@H]1O[C@H](COP(=O)([O-])[O-])[C@@H](O)[C@H]1O
- ATP (MNXM3; chebi:30616), C10H12N5O13P3, charge -4, SMILES NC1=NC=NC2=C1N=CN2[C@@H]1O[C@H](COP(=O)([O-])OP(=O)([O-])OP(=O)([O-])[O-])[C@@H](O)[C@H]1O
- (25S)-3beta-hydroxy-5-cholestenoate (MNXM725962; chebi:71567), C27H43O3, charge -1, SMILES C[C@H](CCC[C@H](C)C(=O)[O-])[C@H]1CC[C@H]2[C@@H]3CC=C4C[C@@H](O)CC[C@]4(C)[C@H]3CC[C@]12C
- CoA (MNXM727276; chebi:57287), C21H32N7O16P3S, charge -4, SMILES CC(C)(COP(=O)([O-])OP(=O)([O-])OC[C@H]1O[C@@H](N2C=NC3=C2N=CN=C3N)[C@H](O)[C@@H]1OP(=O)([O-])[O-])[C@@H](O)C(=O)NCCC(=O)NCCS

The same reaction in each source database:
- Rhea 43880: (25S)-3beta-hydroxy-5-cholestenoate + ATP + CoA = (25S)-3beta-hydroxy-5-cholestenoyl-CoA + AMP + diphosphate
